A mathematical model (cellular organisms)


Species
- Ptet-LasR: symbol s1; initial 1e-05
- LasR: symbol s19; initial 1e-06; UniProt P25084 lasR
- sa3_degraded: symbol s3; initial 0
- 3OC12HSL: symbol s4; initial 5e-06; CHEBI:56080
- pLuxR: symbol s16; initial 1e-05
- A pLux: symbol s17; initial 0; GO:0000428
- sa6_degraded: symbol s5; initial 0
- LasR/AHL: symbol s42; initial 0; GO:0005667
- mRNA(LasR): symbol s2; initial 0; CHEBI:33699
- GFP: symbol s45; initial 0; UniProt P42212 GFP

Reactions
1. re3: LasR => sa3_degraded
   modifier: LasR
   rate = Y2 * s19
   with Y2 (degradation rate of LasR) = 0.0696 substance
   GO:0030163
2. re2: mRNA(LasR) => LasR
   modifier: mRNA(LasR)
   rate = k2 * s2
   with k2 = 35.7 substance
   GO:0006412
3. re4: LasR + 3OC12HSL => LasR/AHL
   modifiers: LasR, 3OC12HSL, LasR/AHL
   rate = s19 * s4 * k3 - k4 * s42
   with k3 = 9.6e+06 substance, k4 = 0 substance
   GO:0008134
4. re5: LasR/AHL + pLuxR => A pLux
   modifiers: pLuxR, LasR/AHL, A pLux
   rate = s16 * s42 * k5 - k6 * s17
   with k5 = 1.96e+06 substance, k6 = 10.2 substance
   GO:0010843
5. re8: 3OC12HSL => sa6_degraded
   modifier: 3OC12HSL
   rate = Y3 * s4
   with Y3 = 0.0002832 substance
6. re1: Ptet-LasR => mRNA(LasR)
   modifiers: Ptet-LasR, mRNA(LasR)
   rate = k1 * s1 - Y1 * s2
   with k1 = 3.734 substance, Y1 = 0.348 substance
   GO:0009299
7. re14: A pLux => GFP
   modifiers: A pLux, GFP
   rate = (K7 + K8 * s17^n1 / (K9^n1 + s17^n1)) * (k10 + K11 * s17^n2 / (K12^n2 + s17^n2) - s45)
   with K7 = 0.004051 substance, K8 = 0.009567 substance, K9 = 9.742e-08 substance, k10 (K10) = 6.5e-16 substance, K11 = 1e-14 substance, K12 = 2.4e-07 substance, n1 = 2 substance, n2 = 2 substance
   GO:0006412

This is Saeidi2012 - Quorum sensing device that produces GFP (BioModels BIOMD0000000438).

Organism: cellular organisms
Publication: doi:10.1016/j.ces.2012.12.016
Annotated as: GO:0009372

Saeidi2012 - Quorum sensing device that produces GFP
Saeidi et al. (2012) has modelled a quorum sensing device that produces green fluorescent protein (GFP) as reporter in the presence of Acyl Homoserine Lactone (AHL).
This model is described in the article:
Characterization of a quorum sensing device for synthetic biology design: Experimental and modeling validation
Nazanin Saeidi, Mohamed Arshath, Matthew Wook Chang, Chueh Loo Poh
Chemical Engineering Science. December 2012.
Abstract:
Modeling of biological parts is of crucial importance as it enables the in silico study of synthetic biological systems prior to the actual construction of genetic circuits, which can be time consuming and costly. Because standard biological parts are utilized to build the synthetic systems, it is important that each of these standard parts is well characterized and has a corresponding mathematical model that could simulate the characteristics of the part. These models could be used in computer aided design (CAD) tools during the design stage to facilitate the building of the model of biological systems. This paper describes the development of a mathematical model that is able to simulate both the dynamic and static performance of a biological device created using standard parts. We modeled an example quorum sensing device that produces green fluorescent protein (GFP) as reporter in the presence of Acyl Homoserine Lactone (AHL). The parameters of the model were estimated using experimental results. The simulation results show that the model was able to simulate behavior similar to experimental results. Since it is important that these models and the content in the models can be searchable and readable by machines, standard SBML (system biology markup language) format was used to store the models. All parts and reactions are fully annotated to enable easy searching, and the models follow the Minimum Information Requested In the Annotation of Models (MIRIAM) compliance as well as the Minimum Information About a Simulation Experiment (MIASE).
Figure 4a of the reference publication has been reproduced as curation figure. The plot shows the performance of the model at different concentrations of the inducer (3OC12HSL=5E-10, 5E-07, 5E-07).